Automatic matches of the figure's words to Homo sapiens gene names (unchecked): TYK2, IFNAR2, STAT2

Caption: Anti-IFN-I autoantibodies underlie life-threatening COVID-19. IFN-I can bind to the IFNαR and cause the phosphorylation of TYK2 and JAK1, thereby further activating STATs. STATs translocate to the nucleus and regulate type I IFN–inducible gene expression to achieve the anti-SARS-CoV-2 activity. Autoantibodies against type I IFNs may underlie critical COVID-19 by blocking the binding of type I IFNs to their receptor and impairing type I IFN immunity. The number of SARS-CoV-2 represents the severity of the COVID-19. IFN, interferon; IFNαR, interferon-α receptor; STAT, signal transducer and activator of transcription; P, phosphorylation; JAK, Janus kinase; TYK, tyrosine kinase; SARS-CoV-2, severe acute respiratory syndrome coronavirus 2; COVID-19, coronavirus disease 2019 pneumonia. The red cross represents the pathway blocked by the autoantibodies.
Paper: Anti-Interferon Autoantibodies in Adult-Onset Immunodeficiency Syndrome and Severe COVID-19 Infection. Long-Fang Chen, et al. Front Immunol. 2021;12:788368. PMC8727472, F2
Pathway figure: Anti-Interferon Autoantibodies in Adult-Onset Immunodeficiency Syndrome and Severe COVID-19 Infection
